EC 1.3.1.11: 2-coumarate reductase

Other names: melilotate dehydrogenase
Class: Oxidoreductases (EC 1.-.-.-) > Acting on the CH-CH group of donors (EC 1.3.-.-) > With NAD(+) or NADP(+) as acceptor (EC 1.3.1.-)
Reaction catalysed:
- 3-(2-hydroxyphenyl)propanoate + NAD(+) = trans-2-coumarate + NADH + H(+)
Rhea reactions: 3-(2-hydroxyphenyl)propanoate + NAD(+) = trans-2-coumarate + NADH + H(+) (RHEA:21444)
Comments:
- The enzyme, isolated from an Arthrobacter species, is highly specific for 2-coumarate.
